Asn(-b1)GlcNAc(4-b1)GlcNAc(4-b1)Man[(6-a1)Man[(6-a1)Man(2-a1)Man](3-a1)Man(2-a1)Man](3-a1)Man(2-a1)Man(2-a1)Man(3-a1)Glc(3-a1)Glc (cpd30167) in ModelSEED biochemistry

Formed in:
- H2O + Asn(-b1)GlcNAc(4-b1)GlcNAc(4-b1)Man[(6-a1)Man[(6-a1)Man(2-a1)Man](3-a1)Man(2-a1)Man](3-a1)Man(2-a1)Man(2-a1)Man(3-a1)Glc(3-a1)Glc(2-a1)Glc <=> alpha-D-Glucose + Asn(-b1)GlcNAc(4-b1)GlcNAc(4-b1)Man[(6-a1)Man[(6-a1)Man(2-a1)Man](3-a1)Man(2-a1)Man](3-a1)Man(2-a1)Man(2-a1)Man(3-a1)Glc(3-a1)Glc (rxn35301)
- H2O + Asn(-b1)GlcNAc(4-b1)GlcNAc(4-b1)Man[(6-a1)Man[(6-a1)Man(2-a1)Man](3-a1)Man(2-a1)Man](3-a1)Man(2-a1)Man(2-a1)Man(3-a1)Glc(3-a1)Glc(2-a1)Glc <=> beta-D-Glucose + Asn(-b1)GlcNAc(4-b1)GlcNAc(4-b1)Man[(6-a1)Man[(6-a1)Man(2-a1)Man](3-a1)Man(2-a1)Man](3-a1)Man(2-a1)Man(2-a1)Man(3-a1)Glc(3-a1)Glc (rxn35302)
Consumed in:
- H2O + Asn(-b1)GlcNAc(4-b1)GlcNAc(4-b1)Man[(6-a1)Man[(6-a1)Man(2-a1)Man](3-a1)Man(2-a1)Man](3-a1)Man(2-a1)Man(2-a1)Man(3-a1)Glc(3-a1)Glc <=> alpha-D-Glucose + Asn(-b1)GlcNAc(4-b1)GlcNAc(4-b1)Man[(6-a1)Man[(6-a1)Man(2-a1)Man](3-a1)Man(2-a1)Man](3-a1)Man(2-a1)Man(2-a1)Man(3-a1)Glc (rxn35303)
- H2O + Asn(-b1)GlcNAc(4-b1)GlcNAc(4-b1)Man[(6-a1)Man[(6-a1)Man(2-a1)Man](3-a1)Man(2-a1)Man](3-a1)Man(2-a1)Man(2-a1)Man(3-a1)Glc(3-a1)Glc <=> beta-D-Glucose + Asn(-b1)GlcNAc(4-b1)GlcNAc(4-b1)Man[(6-a1)Man[(6-a1)Man(2-a1)Man](3-a1)Man(2-a1)Man](3-a1)Man(2-a1)Man(2-a1)Man(3-a1)Glc (rxn35304)